Pathway figure: Effect of PmitoKATP activity on the electrical membrane potential (ΔΨ) and ATP synthesis
Paper: Modulation of Potassium Channel Activity in the Balance of ROS and ATP Production by Durum Wheat Mitochondria—An Amazing Defense Tool Against Hyperosmotic Stress. Daniela Trono, et al. Front Plant Sci. 2015;6:1072. PMC4664611, F3

Caption: Effect of PmitoKATP activity on the electrical membrane potential (ΔΨ) and ATP synthesis. (A) In the absence of KCl, PmitoKATP is inactive and the proton re-entry into the matrix via the ATP synthase (ATPase) drives the ATP synthesis according to the classical chemiosmotic scheme. (B) In the presence of KCl, PmitoKATP is active and the concurrent K+cycle (see Figure ) competes with ATPase for protons. Since PmitoKATP represents the rate-limiting step of the cycle, its inhibition by ATP may carefully regulate the rate of the cycle, so that the bulk phase measurable ΔΨ is strongly lowered, but a latent ΔΨ remains feeding the ATPase pathway to regularly accomplish ATP synthesis. (C) On the contrary, in the presence of the K+ ionophore valinomycin (val), PmitoKATP and its modulation by ATP are bypassed, so the K+cycle monopolizes protons and uncouples mitochondria collapsing both ΔΨ and ATP synthesis. The reducing equivalent flux through the respiratory chain to molecular oxygen, the coupled proton ejection into the intermembrane space, the ADP/ATP antiport via Adenine Nucleotide Translocator (ANT) and the ATP synthesis via ATPase are indicated; + and – signs refer to ΔΨ. The continuous or dotted arrows refer to a more or less active pathway, respectively. SH2, reduced substrates; S, oxidized substrates; i.m.m., inner mitochondrial membrane.
